# Arene Artificial Ion Transporter (AAIT) Superfamily (Transporter Classification Database)

Members of this superfamily contain Arenes and are man-made compounds that transport ions across membranes. Their inclusion in this superfamily is based on the presence of the same chemical group in the transporting compounds and not on protein phylogeny.
1.D.30 - The Artificial Hydrazide-appended pillar[5]arene Channels (HAPA-C) Family
1.D.42 - The Phe-Arg Tripeptide-Pillar[5]Arene Channel (TPPA-C) Family
1.D.75 - The Synthetic Pillar Arene Backbone Tubular Peptide (PAB-TP) Family
1.D.87 - The Helical Peptide-modified Pillar[5]arene Pore-forming (Pilararene) Family
1.D.103 - The Synthetic Pillararene-based Unimolecular Tubular Channel (PUC) Family
1.D.111 - The Pore-forming Calix[6]arene (CX6) Family
1.D.177 - The Peptide-appended Pillar[5]arene (PAPA) Family
1.D.222 - The TetraCyanoResorcin[4]Arene Ion Channel (TCRA-IC) Family
1.D.223 - The Oxacalix[2]Arene[2]Triazine-derived Channel (OAT-C) Family